Organism: Homo sapiens
Category: Metabolite Pathway / Drug Action

Compounds and other labels in the diagram:
Rosuvastatin

Pathway: Rosuvastatin Drug Metabolism Action Pathway (SMP0143520, PW145188)